EC 2.4.2.25: flavone apiosyltransferase

Class: Transferases (EC 2.-.-.-) > Glycosyltransferases (EC 2.4.-.-) > Pentosyltransferases (EC 2.4.2.-)
Reaction catalysed:
- UDP-alpha-D-apiose + apigenin 7-O-beta-D-glucoside = 7-O-(beta-D-apiofuranosyl-1,2-beta-D-glucosyl)-5,7,4'-trihydroxyflavone + UDP + H(+)
Rhea reactions: UDP-alpha-D-apiose + apigenin 7-O-beta-D-glucoside = 7-O-(beta-D-apiofuranosyl-1,2-beta-D-glucosyl)-5,7,4'-trihydroxyflavone + UDP + H(+) (RHEA:19153)
Comments:
- 7-O-beta-D-Glucosides of a number of flavonoids and of 4-substituted phenols can act as acceptors.
